Organism: Staphylococcus haemolyticus JCSC1435
EC: 2.7.6.1
Specific function: Involved in the biosynthesis of the central metabolite phospho-alpha-D-ribosyl-1-pyrophosphate (PRPP) via the transfer of pyrophosphoryl group from ATP to 1-hydroxyl of ribose-5-phosphate (Rib-5-P).
Domains: Pribosyl_synth (PF14572), Pribosyltran_N (PF13793)

Pathways:
5-phospho-alpha-D-ribose 1-diphosphate biosynthesis; Biosynthesis of amino acids (map01230); Biosynthesis of secondary metabolites (map01110); Carbon metabolism (map01200); Microbial metabolism in diverse environments (map01120); Pentose phosphate pathway (map00030); Purine metabolism (map00230)

Associated metabolites:
ribose-5-phosphate

Gene Ontology:
Biological process: nucleotide biosynthetic process; nucleoside metabolic process; 5-phosphoribose 1-diphosphate biosynthetic process; ribonucleoside monophosphate biosynthetic process
Cellular component: cytoplasm
Molecular function: magnesium ion binding; ATP binding; kinase activity; ribose phosphate diphosphokinase activity

References:
PMID 16237012

Protein: Ribose-phosphate pyrophosphokinase (gene PRS, UniProt Q4L3F7, HMDBP14168); also called RPPK, 5-phospho-D-ribosyl alpha-1-diphosphate, Phosphoribosyl diphosphate synthase, Phosphoribosyl pyrophosphate synthase, P-Rib-PP synthase, PRPP synthase, PRPPase